EC 1.4.1.4: glutamate dehydrogenase (NADP+) (BRENDA) (part 1 of 6)
Synonyms: APE1386, dehydrogenase, glutamate (nicotinamide adenine dinucleotide phosphate), EcGDH, GDH, GDH1, GDH2, GDH3, GDH4, GdhA, GDHB, GDHC, GDHI, GDHI', GDHII, GDHP, GluDH, glutamate dehydrogenase, glutamate dehydrogenase 1, glutamate dehydrogenase 2, glutamic acid dehydrogenase, glutamic dehydrogenase, hGDH, L-glutamate dehydrogenase, NAD(P)H-dependent glutamate dehydrogenase, NADP(+)-dependent glutamate dehydrogenase, NADP(H)-dependent glutamate dehydrogenase, NADP(H)-GDH, NADP(H)-specific glutamate dehydrogenase, NADP+ - dependant-glutamate dehydrogenase, NADP+-dependent GDH, NADP+-dependent glutamate dehydrogenase, NADP+-Gdh, NADP-dependent GluDH, NADP-dependent glutamate dehydrogenase, NADP-dependent glutamate dehydrogenases, NADP-GDH, NADP-glutamate dehydrogenase, NADP-linked glutamate dehydrogenase, NADP-specific glutamate dehydrogenase, NADP-specific L-glutamate dehydrogenase, NADPH-dependent glutamate dehydrogenase, OsGDH4, Pcal_1606, RocG
BRENDA pathways: alanine metabolism; glutamate and glutamine metabolism
KEGG pathways: Alanine, aspartate and glutamate metabolism; Microbial metabolism in diverse environments; Nitrogen metabolism; Taurine and hypotaurine metabolism
MetaCyc pathways: 4-aminobutanoate degradation V; GABA shunt I; L-alanine degradation II (to D-lactate); L-glutamate biosynthesis I; L-glutamate biosynthesis II; L-glutamate biosynthesis III; L-glutamate degradation I; L-glutamate degradation V (via hydroxyglutarate); L-glutamate degradation X; L-glutamate degradation XI (reductive Stickland reaction); L-ornithine biosynthesis II; ammonia assimilation cycle III; ethene biosynthesis IV (engineered); methylaspartate cycle

Hatanaka, M.; Tachiki, T.; Kumagai, H.; Tochikura, T. Distribution and some properties of glutamine synthetase and glutamate dehydrogenase in Bifidobacteria (1987), Agric. Biol. Chem., 51, 251-252.
Organisms: Bifidobacterium adolescentis, Bifidobacterium bifidum, Bifidobacterium breve, Bifidobacterium longum, Bifidobacterium longum subsp. infantis, Bifidobacterium pseudolongum, Bifidobacterium thermophilum, Bifidobacterium bifidum A, Bifidobacterium thermophilum B, Bifidobacterium pseudolongum A, Bifidobacterium pseudolongum B, Bifidobacterium bifidum B
Protein: hosts human adult and human infant [Bifidobacterium bifidum]; strain breve a and parvolorum a [Bifidobacterium breve]; hosts rat and calf [Bifidobacterium longum]; strain infantis a and liberorum [Bifidobacterium longum subsp. infantis]; the hosts are pig and chicken [Bifidobacterium pseudolongum]; host pig [Bifidobacterium thermophilum]
Natural substrates and products: L-glutamate + NADP+ + H2O <=> 2-oxoglutarate + NADPH + NH3 [Bifidobacterium bifidum, Bifidobacterium adolescentis, Bifidobacterium breve, Bifidobacterium pseudolongum, Bifidobacterium longum subsp. infantis, Bifidobacterium thermophilum, Bifidobacterium longum, Bifidobacterium bifidum A, Bifidobacterium thermophilum B, Bifidobacterium pseudolongum A, Bifidobacterium pseudolongum B, Bifidobacterium bifidum B]
Substrates and products: 2-oxoglutarate + NH4+ + NADPH -> L-glutamate + NADP+ [Bifidobacterium bifidum, Bifidobacterium bifidum A, Bifidobacterium bifidum B]
Cofactors: NADP+ [Bifidobacterium bifidum, Bifidobacterium adolescentis, Bifidobacterium breve, Bifidobacterium pseudolongum, Bifidobacterium longum subsp. infantis, Bifidobacterium thermophilum, Bifidobacterium longum]; NADPH [Bifidobacterium bifidum, Bifidobacterium adolescentis, Bifidobacterium breve, Bifidobacterium pseudolongum, Bifidobacterium longum subsp. infantis, Bifidobacterium thermophilum, Bifidobacterium longum]
KM: 0.095 mM for NADPH (reductive amination) [Bifidobacterium bifidum]; 0.77 mM for 2-oxoglutarate (reductive amination) [Bifidobacterium bifidum]; 2 mM for NH4+ (reductive amination) [Bifidobacterium bifidum]
Specific activity: 0.29 µmol/min/mg (host human adult, reductive amination at 30°C and pH 6.5) [Bifidobacterium bifidum]; 0.31 µmol/min/mg (host human infant, reductive amination at 30°C and pH 6.5) [Bifidobacterium bifidum]; 0.34 µmol/min/mg (host chicken, reductive amination at 30°C and pH 6.5) [Bifidobacterium pseudolongum]; 0.4 µmol/min/mg (reductive amination at 30°C and pH 6.5) [Bifidobacterium thermophilum]; 0.45 µmol/min/mg (host calf, reductive amination at 30°C and pH 6.5) [Bifidobacterium longum]; 0.59 µmol/min/mg (host rat, reductive amination at 30°C and pH 6.5) [Bifidobacterium longum]; 0.62 µmol/min/mg (strain parvolorum, reductive amination at 30°C and pH 6.5) [Bifidobacterium breve]; 0.7 µmol/min/mg (reductive amination at 30°C and pH 6.5) [Bifidobacterium adolescentis, Bifidobacterium pseudolongum]; 0.7 µmol/min/mg (host pig) [Bifidobacterium pseudolongum]; 0.8 µmol/min/mg (strain liberorum, reductive amination at 30°C and pH 6.5) [Bifidobacterium longum subsp. infantis]; 1.1 µmol/min/mg (strain breve a, reductive amination at 30°C and pH 6.5) [Bifidobacterium breve]; 1.16 µmol/min/mg (strain infantis a, reductive amination at 30°C and pH 6.5) [Bifidobacterium longum subsp. infantis]
pH optimum: 7.5 (reductive amination) [Bifidobacterium bifidum]

Ma, K.; Robb, F.T.; Adams, M.W. Purification and characterization of NADP-specific alcohol dehydrogenase and glutamate dehydrogenase from the hyperthermophilic archaeon Thermococcus litoralis (1994), Appl. Environ. Microbiol., 60, 562-568.
Organisms: Thermococcus litoralis
Natural substrates and products: L-glutamate + NADP+ + H2O <=> 2-oxoglutarate + NADPH + NH3
Substrates and products: 2-oxoglutarate + NH4+ + NADPH -> L-glutamate + NADP+
Cofactors: NADP+; NADPH
KM: 0.029 mM for NADP+ (oxidative deamination at 80°C); 0.14 mM for NADPH (reductive amination at 80°C); 0.16 mM for 2-oxoglutarate (reductive amination at 80°C); 0.22 mM for L-glutamate (oxidative deamination at 80°C); 0.63 mM for NH4+ (reductive amination at 80°C)
Specific activity: 85 µmol/min/mg (oxidative deamination at 80°C and pH 8.0)
Subunits: homohexamer (alpha6, 6 * 45000, SDS-PAGE)
Molecular weight: 45000 Da (alpha6, 6 * 45000, SDS-PAGE); 350000 Da (gel filtration)
pH optimum: 8 (oxidative deamination at 80°C)
Temperature optimum: 95 °C (oxidative deamination)
Thermal stability: 85 °C (no activity loss after 5 h); 98 °C (50% activity after 2 h)

Bhuiya, M.W.; Sakuraba, H.; Ohshima, T. Temperature dependence of kinetic parameters for hyperthermophilic glutamate dehydrogenase from Aeropyrum pernix K1 (2002), Biosci. Biotechnol. Biochem., 66, 873-876.
Organisms: Aeropyrum pernix K1, Aeropyrum pernix K1 JCM 9820
Natural substrates and products: L-glutamate + NADP+ + H2O <=> 2-oxoglutarate + NADPH + NH3 [Aeropyrum pernix K1, Aeropyrum pernix K1 JCM 9820]
Substrates and products: 2-oxoglutarate + NH3 + NADH + H+ <=> L-glutamate + H2O + NAD+ (NH4Cl used in enzyme assay) [Aeropyrum pernix K1, Aeropyrum pernix K1 JCM 9820]; L-glutamate + NADP+ + H2O <=> 2-oxoglutarate + NADPH + NH3 (product: biphasic kinetic behavior for ammonia) [Aeropyrum pernix K1, Aeropyrum pernix K1 JCM 9820]
Cofactors: NADP+ [Aeropyrum pernix K1]; NADPH [Aeropyrum pernix K1]
KM: 0.039 mM for NADP+ (oxidative deamination) [Aeropyrum pernix K1]; 0.075 mM for NADPH (reductive amination at 70°C) [Aeropyrum pernix K1]; 2 mM for 2-oxoglutarate (reductive amination at 0.6 M NH4Cl) [Aeropyrum pernix K1]; 9 mM for 2-oxoglutarate (reductive amination at 1 M NH4Cl) [Aeropyrum pernix K1]; 119 mM for NH3 (reductive amination at 70°C) [Aeropyrum pernix K1]; 225 mM for L-glutamate (oxidative deamination) [Aeropyrum pernix K1]
Temperature range: no temperature dependence [Aeropyrum pernix K1]

Robb, F.T.; Maeder, D.L.; DiRuggiero, J.; Borges, K.M.; Tolliday, N. Glutamate dehydrogenases from hyperthermophiles (2001), Methods Enzymol., 331, 26-41.
Organisms: Thermococcus litoralis
Natural substrates and products: L-glutamate + NADP+ + H2O <=> 2-oxoglutarate + NADPH + NH3; glutamate dehydrogenase represents an enzymatic link between major catabolic and biosynthetic pathways via the tricarboxylic acid cycle intermediate 2-oxoglutarate
Cofactors: NADP+; NADPH
KM: 0.00056 mM for NH3 (recombinant enzyme, reductive amination); 0.00065 mM for NH3 (wild-type enzyme, reductive amination); 0.0098 mM for NADP+ (recombinant enzyme, oxidative deamination); 0.0102 mM for NADP+ (wild-type enzyme, oxidative deamination)
Specific activity: 194.3 µmol/min/mg (oxidative deamination at 75°C)
Subunits: x * 47000, gel filtration; x * 47169, amino acid analysis; homohexamer (alpha6, 6 * 45000, SDS-PAGE, expressed in Escherichia coli)
Molecular weight: 45000 Da (alpha6, 6 * 45000, SDS-PAGE, expressed in Escherichia coli); 47000 Da (x * 47000, gel filtration); 47169 Da (x * 47169, amino acid analysis); 270000 Da (gel filtration, expressed in Escherichia coli)
Thermal stability: 85 °C (wild-type enzyme retains 100% activity after 3 h of incubation); 85 °C (recombinant enzyme retains 90% activity after 3 h of incubation); 98 °C (recombinant enzyme retains 50% activity after 1.5 h of incubation); 98 °C (wild-type enzyme retains 50% activity after 6.4 h of incubation)
Cloning: expression in Escherichia coli BL21

Steen, I.H.; Hvoslef, H.; Lien, T.; Birkeland, N.K. Isocitrate dehydrogenase, malate dehydrogenase, and glutamate dehydrogenase from Archaeoglobus fulgidus (2001), Methods Enzymol., 331, 13-26.
Organisms: Archaeoglobus fulgidus
Protein: strain DSM 8774
Natural substrates and products: L-glutamate + NADP+ + H2O <=> 2-oxoglutarate + NADPH + NH3; glutamate dehydrogenase functions physiologically for the synthesis of L-glutamate from 2-oxoglutarate and ammonia
Substrates and products: 2-oxoglutarate + NH3 + NADH + H+ <=> L-glutamate + H2O + NAD+ (NH4Cl used in enzyme assay)
Cofactors: NADP+; NADPH
Activators (+): K2HPO4 (at 0.15 M three to fourfold stimulation of activity); KCl (at 0.2 M three to fourfold stimulation of activity); NaCl (at 0.2 M three to fourfold stimulation of activity)
KM: 0.02 mM for NADPH (reductive amination at 60°C); 0.06 mM for NADP+ (oxidative deamination at 60°C); 3.9 mM for L-glutamate (oxidative deamination at 60°C); 4 mM for NH3 (reductive amination at 60°C)
Subunits: homohexamer (alpha6, 6 * 47000, SDS-PAGE)
Molecular weight: 47000 Da (alpha6, 6 * 47000, SDS-PAGE); 263000 Da (gel filtration)
pH optimum: 8 (oxidative deamination at 60°C); 8.4 (reductive amination at 60°C)
Temperature optimum: 95 °C (reductive amination)
Thermal stability: 90 °C (fully active after 5 h); 100 °C (50% activity after 140 min); 105 °C (50% activity after 20 min)
Stability: potassium phosphate enhances the thermostability
Purification: under semianoxically conditions

DeLuna, A.; Avendano, A.; Riego, L.; Gonzalez, A. NADP-glutamate dehydrogenase isoenzymes of Saccharomyces cerevisiae. Purification, kinetic properties, and physiological roles (2001), J. Biol. Chem., 276, 43775-43783.
Organisms: Saccharomyces cerevisiae
Protein: contains two NADPH-dependent glutamate dehydrogenases
Natural substrates and products: L-glutamate + NADP+ + H2O <=> 2-oxoglutarate + NADPH + NH3
Cofactors: NADP+; NADPH
KM: 0.0105 mM for NADP+ (oxidative deamination, Gdh3p gene); 0.0113 mM for NADPH (reductive amination, Gdh1p gene); 0.0141 mM for NADP+ (oxidative deamination, Gdh1p gene); 0.0331 mM for NADPH (reductive amination, Gdh3p gene); 5 mM for NH3 (reductive amination, Gdh3p gene); 5.96 mM for NH3 (reductive amination, Gdh1p gene); 6.36 mM for L-glutamate (oxidative deamination, Gdh3p gene); 9.79 mM for L-glutamate (oxidative deamination, Gdh1p gene)

BRENDA reference 391642
Organisms: Aeropyrum pernix K1
Natural substrates and products: L-glutamate + NADP+ + H2O <=> 2-oxoglutarate + NADPH + NH3
Substrates and products: 2-oxoglutarate + NH3 + NADH + H+ <=> L-glutamate + H2O + NAD+ (NH4Cl used in enzyme assay)
Cofactors: NADP+; NADPH
Activators (+): acetonitrile (activates); ethanol (activates up to 40% v/v); methanol (activates)
Inhibitors (-): guanidine hydrochloride (complete loss of activity)
KM: 0.049 mM for NADPH (reductive amination); 0.053 mM for NADP+ (oxidative deamination); 0.32 mM for 2-oxoglutarate (reductive amination); 4.56 mM for NH3 (reductive amination); 5.18 mM for L-glutamate (oxidative deamination)
Subunits: homohexamer (alpha6, 6 * 47000, SDS-PAGE)
Molecular weight: 47000 Da (alpha6, 6 * 47000, SDS-PAGE); 285000 Da (gel filtration)
pH optimum: 7 (reductive amination and oxidative deamination)
pH range: 4-9 (above pH 9 or below 4.0 no activity)
Temperature optimum: 80 °C (reductive amination); 95 °C (oxidative deamination)
Thermal stability: 100 °C (74% activity after 5 h)
Stability: 1 mg/ml bovine serum albumin stabilizes

Di Fraia, R.; Wilquet, V.; Ciardiello, M.A.; Carratore, V.; Antignani, A.; Camardella, L.; Glansdorff, N.; Di Prisco, G. NADP+-dependent glutamate dehydrogenase in the Antarctic psychrotolerant bacterium Psychrobacter sp. TAD1. Characterization, protein and DNA sequence, and relationship to other glutamate dehydrogenases (2000), Eur. J. Biochem., 267, 121-131.
Organisms: Escherichia coli, Escherichia coli DH5-alpha, Psychrobacter sp., Psychrobacter sp. TAD1
Protein: strain DH5alpha [Escherichia coli, Escherichia coli DH5-alpha]
Natural substrates and products: L-glutamate + NADP+ + H2O <=> 2-oxoglutarate + NADPH + NH3 [Escherichia coli, Psychrobacter sp., Escherichia coli DH5-alpha, Psychrobacter sp. TAD1]
Substrates and products: 2-oxoglutarate + NH3 + NADH + H+ <=> L-glutamate + H2O + NAD+ (NH4Cl used in enzyme assay) [Escherichia coli, Psychrobacter sp., Escherichia coli DH5-alpha, Psychrobacter sp. TAD1]
Cofactors: NADP+ [Escherichia coli, Psychrobacter sp.]; NADPH [Escherichia coli, Psychrobacter sp.]
KM: 0.035 mM for NADPH (reductive amination) [Escherichia coli]; 0.043 mM for NADP+ (oxidative deamination) [Psychrobacter sp.]; 0.045 mM for NADP+ (oxidative deamination) [Escherichia coli]; 0.2 mM for 2-oxoglutarate (reductive amination) [Escherichia coli]; 2.3 mM for L-glutamate (oxidative deamination) [Escherichia coli]; 2.5 mM for NH3 (reductive amination) [Escherichia coli]; 4 mM for NH3 (reductive amination) [Psychrobacter sp.]; 67.4 mM for L-glutamate (oxidative deamination) [Psychrobacter sp.]
Specific activity: 78 µmol/min/mg (reductive amination at 20°C) [Psychrobacter sp.]; 204.1 µmol/min/mg (oxidative deamination at 20°C) [Psychrobacter sp.]
Subunits: homohexamer (alpha6, 6 * 47000, SDS-PAGE) [Psychrobacter sp.]; homohexamer (alpha6, 6 * 49285, amino acid analysis) [Psychrobacter sp.]
Molecular weight: 47000 Da (alpha6, 6 * 47000, SDS-PAGE) [Psychrobacter sp.]; 49285 Da (alpha6, 6 * 49285, amino acid analysis) [Psychrobacter sp.]; 290000 Da (gel filtration) [Psychrobacter sp.]
pH optimum: 8 [Escherichia coli]; 8 (oxidative deamination at 20°C) [Psychrobacter sp.]; 9 [Escherichia coli]; 9 (reductive amination at 20°C) [Psychrobacter sp.]
Temperature optimum: 25 °C [Psychrobacter sp.]; 55 °C [Escherichia coli]
Thermal stability: 50 °C (irreversible heat inactivation) [Psychrobacter sp.]; 61 °C (50% activity after 5 min) [Escherichia coli]; 66 °C (50% activity after 5 min) [Psychrobacter sp.]
Storage: -20°C, 40% v/v glycerol, no activity loss [Psychrobacter sp.]

Bhuiya, M.W.; Sakuraba, H.; Kujo, C.; Nunoura-Kominato, N.; Kawarabayasi, Y.; Kikuchi, H.; Ohshima, T. Glutamate dehydrogenase from the aerobic hyperthermophilic archaeon Aeropyrum pernix K1: enzymatic characterization, identification of the encoding gene, and phylogenetic implications (2000), Extremophiles, 4, 333-341.
Organisms: Aeropyrum pernix, Aeropyrum pernix DSM 11879, Aeropyrum pernix K1
Protein: gdhA (Q9YC65) [Aeropyrum pernix, Aeropyrum pernix DSM 11879]
Natural substrates and products: L-glutamate + NADP+ + H2O <=> 2-oxoglutarate + NADPH + NH3 [Aeropyrum pernix K1]
Substrates and products: 2-oxoglutarate + NH4+ + NADPH -> L-glutamate + NADP+ [Aeropyrum pernix K1]; L-glutamate + H2O + NADP+ <=> 2-oxoglutarate + NH3 + NADPH + H+ (the enzyme shows a strict specificity for L-glutamate and NADP+ on oxidative deamination and for 2-oxoglutarate and NADPH on reductive amination. No activity with the following amino acids in oxidative deamination: D-glutamate, L-norvaline, L-2-aminobutyrate, L-valine, L-alanine, L-aspartate, L-serine, L-cysteine, L-lysine, or L-phenylalanin. No activity with the following amino acids in reductive amination: pyruvate, 2-oxovalerate, 2-oxoisocaproate, 2-oxobutyrate, or 2-oxoisovalerate) [Aeropyrum pernix]; L-glutamate + H2O + NADP+ -> 2-oxoglutarate + NH3 + NADPH + H+ (the enzyme shows a strict specificity for L-glutamate and NADP+ on oxidative deamination and for 2-oxoglutarate and NADPH on reductive amination) [Aeropyrum pernix, Aeropyrum pernix DSM 11879]
Cofactors: NADP+ [Aeropyrum pernix K1]; NADP+ (the enzyme requires NADP+ as the coenzyme for the oxidation of L-glutamate, which can not be replaced by NAD+) [Aeropyrum pernix]; NADP+ (no acrivity with NAD+) [Aeropyrum pernix]; NADPH [Aeropyrum pernix K1]; NADPH (no activity with NADP+) [Aeropyrum pernix]; NADPH (for the reduction of 2-oxoglutarate, NADPH is the coenzyme and NADH is inert) [Aeropyrum pernix]
Metals and ions: K2SO4 (enhances the activity by a maximum of about 280-300% at a concentration of 150-200 mM) [Aeropyrum pernix]; KCl (maximum enhancement of about 170200% of the relative activity at a concentration of 50100 mM) [Aeropyrum pernix]; Na3PO4 (enhances the activity by a maximum of about 280-300% at a concentration of 150-200 mM) [Aeropyrum pernix]; NaCl (maximum enhancement of about 170200% of the relative activity at a concentration of 50100 mM) [Aeropyrum pernix]
Activators (+): K2SO4 (280-300% activity at 150-200 mM) [Aeropyrum pernix K1]; K3PO4 (less effective than K2SO4 and Na3PO4) [Aeropyrum pernix K1]; KCl (170-200% activity at 50-100 mM) [Aeropyrum pernix K1]; Na2SO4 (less effective than K2SO4 and Na3PO4) [Aeropyrum pernix K1]; Na3PO4 (280-300% activity at 150-200 mM) [Aeropyrum pernix K1]; NaCl (170-200% activity at 50-100 mM) [Aeropyrum pernix K1]
KM: 0.022 mM for NADPH (reductive amination at 50°C) [Aeropyrum pernix K1]; 0.022 mM for NADPH (pH 8.3, 50°C) [Aeropyrum pernix]; 0.039 mM for NADP+ (oxidative deamination at 50°C) [Aeropyrum pernix K1]; 0.039 mM for NADP+ (pH 8.3, 50°C) [Aeropyrum pernix]; 1.7 mM for 2-oxoglutarate (reductive amination at 50°C) [Aeropyrum pernix K1]; 1.7 mM for 2-oxoglutarate (pH 8.3, 50°C) [Aeropyrum pernix]; 3.3 mM for L-glutamate (oxidative deamination at 50°C) [Aeropyrum pernix K1]; 3.3 mM for L-glutamate (pH 8.3, 50°C) [Aeropyrum pernix]; 83 mM for NH4+ (reductive amination at 50°C) [Aeropyrum pernix K1]; 83 mM for NH3 (pH 8.3, 50°C) [Aeropyrum pernix]
Specific activity: 5.2 µmol/min/mg (pH 8.3, 50°C) [Aeropyrum pernix]
Subunits: x * 46170, amino acid analysis [Aeropyrum pernix K1]; hexamer (6 * 46000, SDS-PAGE) [Aeropyrum pernix]; hexamer (6 * 46170, calculated from sequence) [Aeropyrum pernix]; homohexamer (alpha6, 6 * 46000, SDS-PAGE) [Aeropyrum pernix K1]
Molecular weight: 46000 Da (6 * 46000, SDS-PAGE) [Aeropyrum pernix]; 46000 Da (alpha6, 6 * 46000, SDS-PAGE) [Aeropyrum pernix K1]; 46170 Da (x * 46170, amino acid analysis) [Aeropyrum pernix K1]; 46170 Da (6 * 46170, calculated from sequence) [Aeropyrum pernix]; 270000 Da (gel filtration) [Aeropyrum pernix]; 270000 Da (gel filtration, expressed in Escherichia coli) [Aeropyrum pernix K1]
pH optimum: 8.1-8.4 (reductive amination at 50°C) [Aeropyrum pernix K1]; 8.1-8.4 (amination of 2-oxoglutarate. Determined at 50°C in 125 mM glycylglycine/NaOH buffer) [Aeropyrum pernix]; 8.1-8.4 (amination of 2-oxoglutarate, at 50°C in 125 mM glycylglycine/NaOH buffer) [Aeropyrum pernix]; 8.3 (assay at) [Aeropyrum pernix]; 8.3-8.7 (oxidative deamination at 50°C) [Aeropyrum pernix K1]; 8.3-8.7 (deamination of L-glutamate. Determined at 50°C in 125 mM glycylglycine/NaOH buffer) [Aeropyrum pernix]; 8.3-8.7 (deamination of L-glutamate, at 50°C in 125 mM glycylglycine/NaOH buffer) [Aeropyrum pernix]
pH range: 5-10 (fully active) [Aeropyrum pernix K1]
Temperature optimum: 50 °C (assay at) [Aeropyrum pernix]; 50 °C (assay at 50°C because of instability of NADP+ under assay conditions) [Aeropyrum pernix]; 100 °C [Aeropyrum pernix]; 100 °C (oxidative deamination) [Aeropyrum pernix K1]; 100 °C (maximum activity in L-glutamate deamination) [Aeropyrum pernix]
Temperature range: 50-100 °C (the activity of the enzyme increases with an increase in temperature from 50° to 100°C. The highest activity is observed at 100°C and is about 15 times than that at 50°C) [Aeropyrum pernix]; 50-100 °C (the activity of the enzyme increases with an increase in temperature from 50° to 100°C. The highest activity is observed at 100°C and is about 15 times that at 50°C) [Aeropyrum pernix]
Thermal stability: 85 °C (recombinant enzyme fully active after 30 min) [Aeropyrum pernix K1]; 95 °C (fully active after 30 min) [Aeropyrum pernix K1]; 95 °C (30 min, the enzyme retains its full activity) [Aeropyrum pernix]; 95 °C (30 min, the enzyme retains full activity) [Aeropyrum pernix]; 100 °C (30 min, 5% loss of activity) [Aeropyrum pernix]; 100 °C (fully active after 30 min) [Aeropyrum pernix K1]; 100 °C (30 min, enzyme loses 5% of its activity) [Aeropyrum pernix]; 115 °C (10 min, complete loss of activity) [Aeropyrum pernix]; 115 °C (inactivation after 10 min) [Aeropyrum pernix K1]; 115 °C (10 min, the enzyme completely loses activity) [Aeropyrum pernix]
Storage: 4°C, 2 months, no activity loss [Aeropyrum pernix K1]; 4°C, 2 months, no loss of activity [Aeropyrum pernix]; 4°C, stable for at least 2 months [Aeropyrum pernix]
Cloning: expressed in Escherichia coli [Aeropyrum pernix]; expression in Escherichia coli [Aeropyrum pernix]; expression in Escherichia coli JM109 [Aeropyrum pernix K1]
Names used: APE1386 [Aeropyrum pernix]; GluDH [Aeropyrum pernix]

Rahman, R.N.Z.A.; Fujiwara, S.; Nakamura, H.; Takagi, M.; Imanaka, T. Ion pairs involved in maintaining a thermostable structure of glutamate dehydrogenase from a hyperthermophilic archaeon (1998), Biochem. Biophys. Res. Commun., 248, 920-926.
Organisms: Thermococcus kodakarensis
Natural substrates and products: L-glutamate + NADP+ + H2O <=> 2-oxoglutarate + NADPH + NH3
Cofactors: NADP+; NADPH
Specific activity: 40 µmol/min/mg (T138E-mutant); 80 µmol/min/mg (E158Q-mutant); 2500 µmol/min/mg (wild-type)
Variants: E158Q (3.3% as active as wild-type); T138E (1.6% as active as wild-type)
Subunits: homohexamer (alpha6, 6 * 47300, SDS-PAGE)
Molecular weight: 47300 Da (alpha6, 6 * 47300, SDS-PAGE); 284000 Da (gel filtration)
Temperature optimum: 60 °C (E158Q-mutant); 85 °C (T138E-mutant)
Thermal stability: 100 °C (wild-type and T138E 50% activity after 2 h and 3 h respectively)
Cloning: expression in Escherichia coli BL21

Park, J.H.; Schofield, P.J.; Edwards, M.R. Giardia intestinalis: characterization of a NADP-dependent glutamate dehydrogenase (1998), Exp. Parasitol., 88, 131-138.
Organisms: Giardia intestinalis
Natural substrates and products: L-glutamate + NADP+ + H2O <=> 2-oxoglutarate + NADPH + NH3
Substrates and products: L-glutamate + NADP+ + H2O <=> 2-oxoglutarate + NADPH + NH3 (product: biphasic kinetic behavior for ammonia)
Cofactors: NADP+; NADPH
KM: 0.017 mM for NADPH (reductive amination); 0.28 mM for 2-oxoglutarate (reductive amination)
Specific activity: 930 µmol/min/mg (reductive amination at 37°C)
Subunits: homohexamer (alpha6, 6 * 50120, MALDI-TOF); homohexamer (alpha6, 6 * 46500, SDS-PAGE)
Molecular weight: 46500 Da (alpha6, 6 * 46500, SDS-PAGE); 50120 Da (alpha6, 6 * 50120, MALDI-TOF); 270000 Da (gel filtration)
pH optimum: 7.5 (reductive amination); 9.3 (oxidative deamination)

Aalen, N.; Steen, I.H.; Birkeland, N.K.; Lien, T. Purification and properties of an extremely thermostable NADP+-specific glutamate dehydrogenase from Archaeoglobus fulgidus (1997), Arch. Microbiol., 168, 536-539.
Organisms: Archaeoglobus fulgidus, Archaeoglobus fulgidus 7324
Natural substrates and products: L-glutamate + NADP+ + H2O <=> 2-oxoglutarate + NADPH + NH3 [Archaeoglobus fulgidus, Archaeoglobus fulgidus 7324]
Substrates and products: 2-oxoglutarate + NH3 + NADH + H+ <=> L-glutamate + H2O + NAD+ (NH4Cl used in enzyme assay) [Archaeoglobus fulgidus, Archaeoglobus fulgidus 7324]
Cofactors: NADP+ [Archaeoglobus fulgidus]; NADPH [Archaeoglobus fulgidus]
Activators (+): KCl (at 0.2 M three to fourfold stimulation of activity) [Archaeoglobus fulgidus]; NaCl (at 0.2 M three to fourfold stimulation of activity) [Archaeoglobus fulgidus]
Inhibitors (-): O2 (inactivation) [Archaeoglobus fulgidus]
KM: 0.02 mM for NADPH (reductive amination at 60°C) [Archaeoglobus fulgidus]; 0.06 mM for NADP+ (oxidative deamination at 60°C) [Archaeoglobus fulgidus]; 0.5 mM for 2-oxoglutarate (reductive amination at 60°C) [Archaeoglobus fulgidus]; 3.9 mM for L-glutamate (oxidative deamination at 60°C) [Archaeoglobus fulgidus]; 4 mM for NH3 (reductive amination at 60°C) [Archaeoglobus fulgidus]
Molecular weight: 263000 Da (gel filtration) [Archaeoglobus fulgidus]
pH optimum: 8 (oxidative deamination at 60°C) [Archaeoglobus fulgidus]; 8.4 (reductive amination at 60°C) [Archaeoglobus fulgidus]
Temperature optimum: 95 °C (reductive amination) [Archaeoglobus fulgidus]
Thermal stability: 100 °C (50% activity after 140 min) [Archaeoglobus fulgidus]; 102 °C (50% activity after 55 min) [Archaeoglobus fulgidus]; 105 °C (50% activity after 20 min) [Archaeoglobus fulgidus]; 107 °C (50% activity after 10 min) [Archaeoglobus fulgidus]
Stability: K2HPO4 enhances the thermostability optimally at 1 mM concentration [Archaeoglobus fulgidus]

Inokuchi, R.; Itagaki, T.; Wiskich, J.T.; Nakayama, K.; Okada, M. An NADP-glutamate dehydrogenase from the green alga Bryopsis maxima. Purification and properties (1997), Plant Cell Physiol., 38, 327-335.
Organisms: Bryopsis maxima
Natural substrates and products: L-glutamate + NADP+ + H2O <=> 2-oxoglutarate + NADPH + NH3
Substrates and products: 2-oxoglutarate + NH4+ + NADPH -> L-glutamate + NADP+
Cofactors: NADP+; NADPH
Inhibitors (-): Hg2+ (at 1 mM, 100% activity loss); Mg2+ (at 1 mM, 16% activity loss); Mn2+ (at 1 mM, 19% activity loss); Zn2+ (at 1 mM, 64% activity loss)
KM: 0.01 mM for NADP+ (oxidative deamination at 25°C); 0.03 mM for NADPH (reductive amination at 25°C); 2.2 mM for NH4+ (reductive amination at 25°C); 3 mM for 2-oxoglutarate (reductive amination at 25°C); 3.2 mM for L-glutamate (oxidative deamination at 25°C)
Specific activity: 18.4 µmol/min/mg (oxidative deamination at 25°C)
Subunits: homohexamer (alpha6, 6 * 46000, SDS-PAGE)
Molecular weight: 46000 Da (alpha6, 6 * 46000, SDS-PAGE); 280000 Da (gel filtration)
pH optimum: 7.5 (reductive amination); 8.6 (oxidative deamination)
pH stability: 5.2-8
Thermal stability: 45 °C (maximal temperature for activity, 60 min stable); 50 °C (10 min stable)

Ferrer, J.; Perez-Pomares, F.; Bonete, M.J. NADP-glutamate dehydrogenase from the halophilic archaeon Haloferax mediterranei: enzyme purification, N-terminal sequence and stability studies (1996), FEMS Microbiol. Lett., 141, 59-63.
Organisms: Haloferax mediterranei, Haloferax mediterranei DSM 1411
Natural substrates and products: L-glutamate + NADP+ + H2O <=> 2-oxoglutarate + NADPH + NH3 [Haloferax mediterranei, Haloferax mediterranei DSM 1411]
Substrates and products: 2-oxoglutarate + NH3 + NADPH + H+ -> L-glutamate + H2O + NADP+ [Haloferax mediterranei, Haloferax mediterranei DSM 1411]; 2-oxoglutarate + NH4+ + NADPH -> L-glutamate + NADP+ [Haloferax mediterranei, Haloferax mediterranei DSM 1411]
Cofactors: NADP+ [Haloferax mediterranei]; NADPH [Haloferax mediterranei]
Metals and ions: KCl (stimulating effect of KCl is slightly higher than the effect of identical concentrations of NaCl) [Haloferax mediterranei]; NaCl (stimulating effect of KCl is slightly higher than the effect of identical concentrations of NaCl) [Haloferax mediterranei]
Activators (+): KCl (optimal activity at 1-1.5 M) [Haloferax mediterranei]; NaCl (optimal activity at 1-1.5 M) [Haloferax mediterranei]
KM: 0.018 mM for NADPH (reductive amination at 25°C) [Haloferax mediterranei]; 0.018 mM for 2-oxoglutarate (pH 8.5, 40°C) [Haloferax mediterranei]; 0.34 mM for 2-oxoglutarate (reductive amination at 25°C) [Haloferax mediterranei]; 0.34 mM for NH3 (pH 8.5, 40°C) [Haloferax mediterranei]; 4.2 mM for NH4+ (reductive amination at 25°C) [Haloferax mediterranei]; 4.2 mM for NADPH (pH 8.5, 40°C) [Haloferax mediterranei]
Specific activity: 60 µmol/min/mg (reductive amination at 40°C) [Haloferax mediterranei]; 60 µmol/min/mg (pH 8.5, 40°C) [Haloferax mediterranei]
Subunits: hexamer (6 * 55000, SDS-PAGE) [Haloferax mediterranei]; homohexamer (alpha6, 6 * 55000, SDS-PAGE) [Haloferax mediterranei]; homohexamer (alpha6, 6 * 48000, CTAB-PAGE) [Haloferax mediterranei]
Molecular weight: 48000 Da (alpha6, 6 * 48000, CTAB-PAGE) [Haloferax mediterranei]; 55000 Da (alpha6, 6 * 55000, SDS-PAGE) [Haloferax mediterranei]; 55000 Da (6 * 55000, SDS-PAGE) [Haloferax mediterranei]; 320000 Da (gel filtration) [Haloferax mediterranei]
pH optimum: 8.5 [Haloferax mediterranei]; 8.5 (reductive amination) [Haloferax mediterranei]
Temperature optimum: 40 °C (assay at) [Haloferax mediterranei]; 60 °C [Haloferax mediterranei]; 60 °C (reductive amination) [Haloferax mediterranei]
Thermal stability: the thermostability decreases significantly as the salt concentration is lowered [Haloferax mediterranei]; 67 °C (t1/2 in presence of 2 M KCl is about 27 min, while in 4 M KCl the t1/2 is 70 h) [Haloferax mediterranei]
Stability: in the presence of 4 M NaCl the purified enzyme remains fully active at room temperature for months. The stability is rapidly lost upon lowering the salt concentration [Haloferax mediterranei]; NaCl and KCl markedly increase the thermostability [Haloferax mediterranei]
Storage: 25°C, 20% v/v glycerol, 476 h, 50% activity [Haloferax mediterranei]; fully active at 4 M concentration NaCl at room temperature for months [Haloferax mediterranei]
Organic solvents: Glycerol (stabilized by glycerol in absence of salt) [Haloferax mediterranei]
Names used: NADP(H)-specific glutamate dehydrogenase [Haloferax mediterranei]

Koike, K.; Hakamada, Y.; Yoshimatsu, T.; Kobayashi, T.; Ito, S. NADP-specific glutamate dehydrogenase from alkalophilic Bacillus sp. KSM-635: purification and enzymic properties (1996), Biosci. Biotechnol. Biochem., 60, 1764-1767.
Organisms: Bacillus sp. (in: Bacteria), Bacillus sp. (in: Bacteria) KSM-635
Natural substrates and products: L-glutamate + NADP+ + H2O <=> 2-oxoglutarate + NADPH + NH3 [Bacillus sp. (in: Bacteria), Bacillus sp. (in: Bacteria) KSM-635]
Substrates and products: 2-oxoglutarate + NH3 + NADH + H+ <=> L-glutamate + H2O + NAD+ (NH4Cl used in enzyme assay) [Bacillus sp. (in: Bacteria), Bacillus sp. (in: Bacteria) KSM-635]
Cofactors: NADP+ [Bacillus sp. (in: Bacteria)]; NADPH [Bacillus sp. (in: Bacteria)]
Inhibitors (-): 4-chloromercuribenzoate (at 1 mM, 86% inhibition) [Bacillus sp. (in: Bacteria)]; Ag2+ (at 1 mM, 60% inhibition) [Bacillus sp. (in: Bacteria)]; Hg2+ (at 1 mM, 70% inhibition) [Bacillus sp. (in: Bacteria)]
KM: 0.029 mM for NADP+ (oxidative deamination at 30°C) [Bacillus sp. (in: Bacteria)]; 0.044 mM for NADPH (reductive amination at 30°C) [Bacillus sp. (in: Bacteria)]; 3.13 mM for 2-oxoglutarate (reductive amination at 30°C) [Bacillus sp. (in: Bacteria)]; 5.96 mM for NH3 (reductive amination at 30°C) [Bacillus sp. (in: Bacteria)]; 6.06 mM for L-glutamate (oxidative deamination at 30°C) [Bacillus sp. (in: Bacteria)]
Specific activity: 416 µmol/min/mg (reductive amination at 30°C) [Bacillus sp. (in: Bacteria)]; 1140 µmol/min/mg (reductive amination at pH 7.5 and 60°C) [Bacillus sp. (in: Bacteria)]
Subunits: homohexamer (alpha6, 6 * 52000, SDS-PAGE) [Bacillus sp. (in: Bacteria)]
Molecular weight: 52000 Da (alpha6, 6 * 52000, SDS-PAGE) [Bacillus sp. (in: Bacteria)]; 315000 Da (gel filtration) [Bacillus sp. (in: Bacteria)]
pH optimum: 7.5 (reductive amination) [Bacillus sp. (in: Bacteria)]; 8.5 (oxidative deamination) [Bacillus sp. (in: Bacteria)]
Temperature optimum: 60 °C (reductive amination and oxidative deamination) [Bacillus sp. (in: Bacteria)]
Thermal stability: 60 °C (irreversible inactivation) [Bacillus sp. (in: Bacteria)]
Storage: -20°C, phosphate buffer at pH 7.0, 0.2 mM 2-mercaptoethanol, 20 h, complete activity loss [Bacillus sp. (in: Bacteria)]; 5°C, phosphate buffer at pH 7.0, 2 mM 2-mercaptoethanol, 6 months, no activity loss [Bacillus sp. (in: Bacteria)]